Organism: Homo sapiens
Source: DisGeNet, disease

Members (5):
- CYP1B1, FOXC1, FOXE3, PAX6, PITX2

Category: Irido-corneo-trabecular dysgenesis (disorder)